Increased, Accumulation of alpha2u microglobulin (proximal tubular epithelium) leads to Increase, Cytotoxicity (renal tubular cell)
Key event relationship 707, AOP-Wiki
Upstream event: Increased, Accumulation of alpha2u microglobulin (proximal tubular epithelium)
Downstream event: Increase, Cytotoxicity (renal tubular cell)

Part of:
- Alpha2u-microglobulin cytotoxicity leading to renal tubular adenomas and carcinomas (in male rat) (AOP 105)